Protein neddylation in Caenorhabditis elegans

Class: Protein modification

Member: NEDD8-activating enzyme E1 catalytic subunit, gene rfl-1, UniProt Q19360, EC 6.2.1.64
  ATP + [NEDD8 protein] + [E1 NEDD8-activating enzyme]-L-cysteine = AMP + diphosphate + [E1 NEDD8-activating enzyme]-S-[NEDD8 protein]-yl-L-cysteine.
  Location: Nucleus. Cytoplasm
Member: NEDD8-conjugating enzyme ubc-12, gene ubc-12, UniProt Q9XVK5, EC 2.3.2.34
  [E1 NEDD8-activating enzyme]-S-[NEDD8 protein]-yl-L-cysteine + [E2 NEDD8-conjugating enzyme]-L-cysteine = [E1 NEDD8-activating enzyme]-L-cysteine + [E2 NEDD8-conjugating enzyme]-S-[NEDD8-protein]-yl-L-cysteine.
  Location: Cytoplasm
Member: NEDD8-activating enzyme E1 regulatory subunit, gene ula-1, UniProt Q18217
  Function: Regulatory subunit of the dimeric uba-3-ula-1 E1 enzyme. E1 activates NEDD8 by first adenylating its C-terminal glycine residue with ATP, thereafter linking this residue to the side chain of the catalytic cysteine, yielding a NEDD8-rfl-1 (uba-3) thioester and free AMP. E1 finally transfers NEDD8 to the catalytic cysteine of ubc-12 (PubMed:10993680). Required for rfl-1 (uba-3) nuclear localization during early embryonic development (PubMed:19528325).
